glycerol-3-phosphate shuttle

Source: MetaCyc pathway diagram

Processes:
1. an electron-transfer quinone + sn-glycerol 3-phosphate => DHAP + an electron-transfer quinol
   catalysed by: mGPDH (needs or is activated by Ca2+, FAD); glycerol-3-phosphate dehydrogenase [mitochondrial membrane part]
2. DHAP + NADH + H+ <=> NAD+ + sn-glycerol 3-phosphate
   catalysed by: glycerol-3-phosphate dehydrogenase (NAD-dependent); GPD-C; Gpd1p (inhibited by ATP, β-D-fructose 1,6-bisphosphate, NAD+, ADP)

Identifier: PWY-6118
